BO-1012
Homo sapiens, Comparative Toxicogenomics Database, MeSH C000591165

BO-1012 results in increased cleavage of protein:
- CASP9, PARP1 (PMID 24823293)

BO-1012 results in decreased phosphorylation of protein:
- CHEK2 (PMID 24823293)

BO-1012 results in increased expression of protein:
- H2AX (PMID 24823293)

Interactions in context:
- ATG7 mutant form inhibits the reaction [BO-1012 results in increased phosphorylation of CHEK1 protein] (PMID 24823293)
- ATG7 mutant form promotes the reaction [BO-1012 results in increased cleavage of PARP1 protein] (PMID 24823293)
- 3-methyladenine promotes the reaction [BO-1012 results in increased cleavage of CASP9 protein] (PMID 24823293)
- 3-methyladenine inhibits the reaction [BO-1012 results in increased phosphorylation of CHEK1 protein] (PMID 24823293)
- bafilomycin A inhibits the reaction [BO-1012 results in increased phosphorylation of CHEK1 protein] (PMID 24823293)
- BO-1012 results in increased phosphorylation of and results in decreased expression of CHEK1 protein (PMID 24823293)
- CHEK1 mutant form promotes the reaction [BO-1012 results in increased cleavage of PARP1 protein] (PMID 24823293)
- 3-methyladenine promotes the reaction [BO-1012 results in increased cleavage of PARP1 protein] (PMID 24823293)
- bafilomycin A promotes the reaction [BO-1012 results in increased cleavage of PARP1 protein] (PMID 24823293)

Effects on cell and tissue processes:
- BO-1012 results in increased autophagy, in HeLa Cells (PMID 24823293)
- 3-methyladenine promotes the reaction [BO-1012 results in increased cell death], in HeLa Cells (PMID 24823293)
- ATG7 mutant form promotes the reaction [BO-1012 results in increased cell death], in HeLa Cells (PMID 24823293)
- bafilomycin A promotes the reaction [BO-1012 results in increased cell death], in HeLa Cells (PMID 24823293)
- BO-1012 results in increased cell death, in HeLa Cells (PMID 24823293)
- CHEK1 mutant form promotes the reaction [BO-1012 results in increased cell death], in HeLa Cells (PMID 24823293)
- BO-1012 results in decreased cell population proliferation, in HeLa Cells (PMID 24823293)
- 3-methyladenine inhibits the reaction [BO-1012 results in increased negative regulation of mitotic cell cycle], in HeLa Cells (PMID 24823293)
- BO-1012 results in increased negative regulation of mitotic cell cycle, in HeLa Cells (PMID 24823293)
- CHEK1 mutant form inhibits the reaction [BO-1012 results in increased negative regulation of mitotic cell cycle], in HeLa Cells (PMID 24823293)
